Ligand: [3H]methotrexate
Type: synthetic organic

Targets:
- Proton-coupled folate transporter [SLC46A1] (non-selective; human)
- Reduced folate transporter 1 [SLC19A1] (non-selective; human; PMID 9525913)